MTRF1L: pathway-derived functional interactions
Reactome functional interaction network. Organism: Homo sapiens.

- MTRF1L is functionally linked, without direction, to [same complex, shared input] AURKAIP1, CHCHD1, DAP3, ERAL1, GADD45GIP1, KGD4, MRPL1, MRPL10, MRPL11, MRPL12, MRPL13, MRPL14, MRPL15, MRPL16, MRPL17, MRPL18, MRPL19, MRPL2, MRPL20, MRPL21, MRPL22, MRPL23, MRPL24, MRPL27, MRPL28, MRPL3, MRPL30, MRPL32, MRPL33, MRPL34, MRPL35, MRPL36, MRPL37, MRPL38, MRPL39, MRPL4, MRPL40, MRPL41, MRPL42, MRPL43, MRPL44, MRPL45, MRPL46, MRPL47, MRPL48, MRPL49, MRPL50, MRPL51, MRPL52, MRPL53, MRPL54, MRPL55, MRPL57, MRPL58, MRPL9, MRPS10, MRPS11, MRPS12, MRPS14, MRPS15, MRPS16, MRPS17, MRPS18A, MRPS18B, MRPS18C, MRPS2, MRPS21, MRPS22, MRPS23, MRPS24, MRPS25, MRPS26, MRPS27, MRPS28, MRPS30, MRPS31, MRPS33, MRPS34, MRPS35, MRPS5, MRPS6, MRPS7, MRPS9, OXA1L, PTCD3.